Curated chemical-gene interactions, Comparative Toxicogenomics Database
Organism: Homo sapiens

The compound results in decreased activity of protein:
- CYP2B6, CYP2D6, CYP2E1, CYP3A4 (PMID 32198085)

Interactions in context:
- CYP1A2 protein results in increased metabolism of the compound (PMID 32198085)
- [CYP1A2 protein results in increased metabolism of the compound] promotes the reaction [Glutathione binds to the compound] (PMID 32198085)
- CYP2B6 protein results in increased metabolism of the compound (PMID 32198085)
- [CYP2B6 protein results in increased metabolism of the compound] promotes the reaction [Glutathione binds to the compound] (PMID 32198085)
- the compound inhibits the reaction [CYP2B6 protein results in increased metabolism of Bupropion] (PMID 32198085)
- the compound inhibits the reaction [[CYP2B6 protein results in increased metabolism of Bupropion] which results in increased chemical synthesis of hydroxybupropion] (PMID 32198085)
- CYP2C19 protein results in increased metabolism of the compound (PMID 32198085)
- [CYP2C19 protein results in increased metabolism of the compound] promotes the reaction [Glutathione binds to the compound] (PMID 32198085)
- CYP2C9 protein results in increased metabolism of the compound (PMID 32198085)
- [CYP2C9 protein results in increased metabolism of the compound] promotes the reaction [Glutathione binds to the compound] (PMID 32198085)
- Antioxidants inhibits the reaction [the compound results in decreased activity of CYP2D6 protein] (PMID 32198085)
- CYP2D6 protein results in increased metabolism of the compound (PMID 32198085)
- [CYP2D6 protein results in increased metabolism of the compound] promotes the reaction [Glutathione binds to the compound] (PMID 32198085)
- Glutathione inhibits the reaction [the compound results in decreased activity of CYP2D6 protein] (PMID 32198085)
- NADP deficiency inhibits the reaction [the compound results in decreased activity of CYP2D6 protein] (PMID 32198085)
- the compound inhibits the reaction [CYP2D6 protein results in increased metabolism of Dextromethorphan] (PMID 32198085)
- the compound inhibits the reaction [[CYP2D6 protein results in increased metabolism of Dextromethorphan] which results in increased chemical synthesis of Dextrorphan] (PMID 32198085)
- Quinidine inhibits the reaction [the compound results in decreased activity of CYP2D6 protein] (PMID 32198085)
- CYP2E1 protein results in increased metabolism of the compound (PMID 32198085)
- [CYP2E1 protein results in increased metabolism of the compound] promotes the reaction [Glutathione binds to the compound] (PMID 32198085)
- the compound inhibits the reaction [CYP2E1 protein results in increased metabolism of 4-nitrophenol] (PMID 32198085)
- the compound inhibits the reaction [[CYP2E1 protein results in increased metabolism of 4-nitrophenol] which results in increased chemical synthesis of 4-nitrocatechol] (PMID 32198085)
- CYP3A4 protein results in increased metabolism of the compound (PMID 32198085)
- [CYP3A4 protein results in increased metabolism of the compound] promotes the reaction [Glutathione binds to the compound] (PMID 32198085)
- the compound inhibits the reaction [CYP3A4 protein results in increased metabolism of Testosterone] (PMID 32198085)
- the compound inhibits the reaction [[CYP3A4 protein results in increased metabolism of Testosterone] which results in increased chemical synthesis of 6 beta-hydroxytestosterone] (PMID 32198085)

Compound: notopterol (MeSH C082412)
